Isopentenyl phosphate kinase (IPK, UniProt Q8H1F7)

Organism: Arabidopsis thaliana
EC: 2.7.4.26

Function:
Catalyzes the formation of isopentenyl diphosphate (IPP), the universal five-carbon isoprenoid building block of all natural isoprenoids (PubMed:24327557, PubMed:26216978). Acts in parallel with the mevalonate (MVA) pathway and plays an important role in regulating the formation of both MVA and methylerythritol phosphate (MEP) pathway-derived terpenoid compounds by controlling the ratio of isopentenyl phosphate (IP) and dimethylallyl phosphate (DMAP) to isopentenyl diphosphate (IPP) and dimethylallyl diphosphate (DMAPP). Controls the levels of IP and DMAP that are competitive inhibitors of the farnesyl diphosphate synthase. Regulates the production of farnesyl diphosphate-derived terpenoids in the cytosol, and geranyl diphosphate-derived compounds in plastids (PubMed:26216978).

Reactions catalysed:
Adenosine diphosphate + Isopentenyl pyrophosphate <= Isopentenyl phosphate + Adenosine triphosphate